Organism: Saccharolobus islandicus (strain M.14.25 / Kamchatka #1) (Sulfolobus islandicus)

Sub-pathway: L-histidine from 5-phospho-alpha-D-ribose 1-diphosphate
Step 2 of 9: Phosphoribosyl-ATP pyrophosphatase, gene hisE (M1425_1534), UniProt C3MW61, EC 3.6.1.31
  1-(5-phospho-beta-D-ribosyl)-ATP + H2O = 1-(5-phospho-beta-D-ribosyl)-5'-AMP + diphosphate + H(+) [RHEA:22828]
  Location: Cytoplasm
  Evidence for the pathway: by sequence model
Step 6 of 9: Imidazoleglycerol-phosphate dehydratase, gene hisB (M1425_1537), UniProt C3MW64, EC 4.2.1.19
  D-erythro-1-(imidazol-4-yl)glycerol 3-phosphate = 3-(imidazol-4-yl)-2-oxopropyl phosphate + H2O [RHEA:11040]
  Location: Cytoplasm
  Evidence for the pathway: by sequence model

Pathway: L-histidine biosynthesis (amino-acid biosynthesis) in Saccharolobus islandicus (strain M.14.25 / Kamchatka #1) (Sulfolobus islandicus).
